iECUMN_1333: Glycerolipid Metabolism
Organism: Escherichia coli UMN026
1 reaction and 3 genes.

1. Glycerol dehydratase (GLYCDH), EC 4.2.1.30
   Glycerol → 3-Hydroxypropanal + H2O  (cytosol)
   Genes: PduD [ECUMN_2337] and pduC [ECUMN_2336] and pduE [ECUMN_2338]
   Rhea 19765, 19768; KEGG R01047; MetaNetX MNXR100324

Genes: PduD, pduC, pduE